EC 1.14.13.238: dimethylamine monooxygenase

Reaction catalysed:
- dimethylamine + NADPH + O2 + H(+) = methylamine + formaldehyde + NADP(+) + H2O
Comments:
- The enzyme, characterized from several bacterial species, is involved in a pathway for the degradation of methylated amines.
- It is composed of three subunits, one of which is a ferredoxin, and contains heme iron and an FMN cofactor.
Class: Oxidoreductases (EC 1.-.-.-) > Acting on paired donors, with incorporation or reduction of molecular oxygen. The oxygen incorporated need not be derived from O2 (EC 1.14.-.-) > With NADH or NADPH as one donor, and incorporation of one atom of oxygen (EC 1.14.13.-)
Rhea reactions: dimethylamine + NADPH + O2 + H(+) = methylamine + formaldehyde + NADP(+) + H2O (RHEA:54828)

Swiss-Prot proteins (1 in 1 organisms):
- Ectopseudomonas mendocina (strain ymp) (Pseudomonas mendocina): Pmen_3455 (A4XXY9)
